MNXR192711: L-arginine:[L-arginyl-carrier protein] ligase (AMP-forming)

Reaction: L-Arginyl-[pcp] + diphosphate + AMP = Peptidyl-carrier protein + ATP + L-arginine
Not balanced or not checked.
Compounds:
- L-Arginyl-[pcp] (MNXM1133737; keggC:C22265), C6H13N4OS*, charge 0, SMILES [*]SC(=O)[C@@H](N)CCCNC(=N)N
- diphosphate (MNXM11; chebi:33019), HO7P2, charge -3, SMILES [H]OP(=O)([O-])OP(=O)([O-])[O-]
- AMP (MNXM728294; chebi:456215), C10H12N5O7P, charge -2, SMILES NC1=NC=NC2=C1N=CN2[C@@H]1O[C@H](COP(=O)([O-])[O-])[C@@H](O)[C@H]1O
- Peptidyl-carrier protein (MNXM162583; keggC:C21097), H4S*, charge 0, SMILES [H]S[*]([H])([H])[H]
- ATP (MNXM3; chebi:30616), C10H12N5O13P3, charge -4, SMILES NC1=NC=NC2=C1N=CN2[C@@H]1O[C@H](COP(=O)([O-])OP(=O)([O-])OP(=O)([O-])[O-])[C@@H](O)[C@H]1O
- L-arginine (MNXM739527; chebi:32682), C6H15N4O2, charge 1, SMILES NC(=[NH2+])NCCC[C@H]([NH3+])C(=O)[O-]
EC numbers: 6.2.1.63 (L-arginine--[L-arginyl-carrier protein] ligase)

The same reaction in each source database:
- KEGG R12573 (L-arginine:[L-arginyl-carrier protein] ligase (AMP-forming)): L-Arginine + Peptidyl-carrier protein + ATP <=> L-Arginyl-[pcp] + AMP + Diphosphate
